Organism: Homo sapiens

Regulation collected from pathway and interaction resources:
1. PRKCA (Protein kinase C alpha type) acts on [this gene product] [PhosphoSite, iPTMnet; PMID 25675530]
2. Signalling regulators without a cited paper, each activates [this gene product]: NRXN1, NRXN2, NRXN3 [CellPhoneDB, Wang]
3. AR (Androgen receptor) induces transcription of [this gene product] [DoRothEA-A, DoRothEA-reviews, HTRIdb, DoRothEA confidence A; PMID 17721441, 20610535]
4. ZNF804A (Zinc finger protein 804A) induces transcription of [this gene product] [GOA; PMID 27837918]
5. Phosphorylation at Thr707 by PRKCA [PhosphoSite]

Intercellular roles and location: adhesion, cell adhesion, cell surface, cell surface ligand, extracellular, intracellular, ligand, plasma membrane, plasma membrane transmembrane, receptor, transmembrane, transmembrane predicted

Target: NLGN4X
Identifier: Q8N0W4
Protein name: Neuroligin-4, X-linked